Pathway: isopentenyl diphosphate biosynthesis via DXP pathway
Organism: Bacillus cereus (strain G9842)

Class: Isoprenoid biosynthesis

Sub-pathway: isopentenyl diphosphate from 1-deoxy-D-xylulose 5-phosphate
Step 3 of 6: 4-diphosphocytidyl-2-C-methyl-D-erythritol kinase, gene ispE (BCG9842_B5266), UniProt B7ISV5, EC 2.7.1.148
  4-CDP-2-C-methyl-D-erythritol + ATP = 4-CDP-2-C-methyl-D-erythritol 2-phosphate + ADP + H(+) [RHEA:18437]
  Evidence for the pathway: by sequence model
Step 4 of 6: 2-C-methyl-D-erythritol 2,4-cyclodiphosphate synthase, gene ispF (BCG9842_B5219), UniProt B7ISZ6, EC 4.6.1.12
  4-CDP-2-C-methyl-D-erythritol 2-phosphate = 2-C-methyl-D-erythritol 2,4-cyclic diphosphate + CMP [RHEA:23864]
  Cofactors: a divalent metal cation
  Evidence for the pathway: by sequence model
Step 5 of 6: 4-hydroxy-3-methylbut-2-en-1-yl diphosphate synthase (flavodoxin), gene ispG (BCG9842_B0840), UniProt B7IYD0, EC 1.17.7.3
  (2E)-4-hydroxy-3-methylbut-2-enyl diphosphate + oxidized [flavodoxin] + H2O + 2 H(+) = 2-C-methyl-D-erythritol 2,4-cyclic diphosphate + reduced [flavodoxin] [RHEA:43604]
  Cofactors: [4Fe-4S] cluster
  Evidence for the pathway: by sequence model
Step 6 of 6: 4-hydroxy-3-methylbut-2-enyl diphosphate reductase, gene ispH (BCG9842_B0831), UniProt B7IYD9, EC 1.17.7.4
  isopentenyl diphosphate + 2 oxidized [2Fe-2S]-[ferredoxin] + H2O = (2E)-4-hydroxy-3-methylbut-2-enyl diphosphate + 2 reduced [2Fe-2S]-[ferredoxin] + 2 H(+) [RHEA:24488]
  dimethylallyl diphosphate + 2 oxidized [2Fe-2S]-[ferredoxin] + H2O = (2E)-4-hydroxy-3-methylbut-2-enyl diphosphate + 2 reduced [2Fe-2S]-[ferredoxin] + 2 H(+) [RHEA:24825]
  Cofactors: [4Fe-4S] cluster
  Function: Catalyzes the conversion of 1-hydroxy-2-methyl-2-(E)-butenyl 4-diphosphate (HMBPP) into a mixture of isopentenyl diphosphate (IPP) and dimethylallyl diphosphate (DMAPP). Acts in the terminal step of the DOXP/MEP pathway for isoprenoid precursor biosynthesis.
  Evidence for the pathway: by sequence model
